Organism: Staphylococcus aureus (strain MSSA476)

Sub-pathway: XMP from IMP
Step 1 of 1: Inosine-5'-monophosphate dehydrogenase, gene guaB (SAS0366), UniProt Q6GC82, EC 1.1.1.205
  IMP + NAD(+) + H2O = XMP + NADH + H(+) [RHEA:11708]
  Cofactors: K(+)
  Regulation: Mycophenolic acid (MPA) is a non-competitive inhibitor that prevents formation of the closed enzyme conformation by binding to the same site as the amobile flap. In contrast, mizoribine monophosphate (MZP) is a competitive inhibitor that induces the closed conformation. MPA is a potent inhibitor of mammalian IMPDHs but a poor inhibitor of the bacterial enzymes. MZP is a more potent inhibitor of bacterial IMPDH.
  Function: Catalyzes the conversion of inosine 5'-phosphate (IMP) to xanthosine 5'-phosphate (XMP), the first committed and rate-limiting step in the de novo synthesis of guanine nucleotides, and therefore plays an important role in the regulation of cell growth.
  Evidence for the pathway: by sequence model

Pathway: XMP biosynthesis via de novo pathway (purine metabolism) in Staphylococcus aureus (strain MSSA476).
